# Fancm (Fanconi anemia, complementation group M)

Organism: Mus musculus
Source: PhosphoSitePlus regulatory sites

Modified sites with a known effect (1):
- S1025 phosphorylation: ASHSAGNsQQNLESN | function: molecular association, regulation | protein binding: MCM2 (induced) | PMID 31067464

Protein type: EC 3.6.4.13; Helicase
UniProt: Q8BGE5
